Grade-dependent metabolic reprogramming in kidney cancer revealed by combined proteomics and metabolomics analysis
Grade-dependent metabolic reprogramming in kidney cancer revealed by combined proteomics and metabolomics analysis. Hiromi I. Wettersten, et al. Cancer Res. ;75(12):2541-2552. PMC4470795, F3

Combined proteomics and metabolomics data of human RCC tissue was overlayed onto a stylized KEGG-based pathway diagram. Green, metabolite; orange, enzyme; black dot arrow, metabolism; red, upregulated pathway; blue arrow, downregulated pathway. ACSL, acyl-CoA synthetase long-chain; PPAR, peroxisome proliferator-activated receptor; CPT, carnitine palmitoyltransferase; HADH, carnitine palmitoyltransferase alpha subunit; HADHA, hydroxyacyl-CoA dehydrogenase; EHHADH, enoyl-CoA, hydratase/3-hydroxyacyl CoA dehydrogenase; SCEH, short-chain enoyl-CoA hydratase; MCAD, medium-chain specific acyl-CoA dehydrogenase; VLCAD, very long-chain specific acyl-CoA dehydrogenase; ACAT, acetyl-CoA acetyltransferase.

Possible Homo sapiens genes, matched automatically to the figure's text: CDK7, PPARA, CHPT1, BTG3, RCOR1
